SynGO synapse annotation of Npff
GO-CAM causal activity model. Organism: Rattus norvegicus.
Rationale: Immunoreaction product for NPFF is localised on Large dense-core vesicles in Figure 2C (marked by white arrows), Figure 3A (marked by arrowheads) and Figure 4C (marked by arrows). The author comments on no cross-reactivity with neuropeptide Y (NPY), peptide YY (PYY), bovine pancreatic polypeptide, Met-enkephalin-Arg-Phe and unrelated peptides such as substance P and bombesin.. Experimental description: Adult male Wistar rats were used for the EM study.
Gene products: Npff

Annotated activities:
1. activity of Npff [electron microscopy, immunodetection assay: PMID 1924889]
   occurs in: neuronal dense core vesicle (part of medulla oblongata) [PMID 1924889]